MNXR157065: Exchange of ProHis

Reaction: Prolyl-Histidine [side 1] = Prolyl-Histidine [side 2]
Mass and charge balanced. Transport between compartments.

The same reaction in each source database:
- BiGG EX_prohis_e (Exchange of ProHis): Prolyl-Histidine [model boundary] = Prolyl-Histidine [extracellular]
